Candidate Homo sapiens genes, from OCR of the figure and alias matching: LRP6, LRP5, DKK1, GSK3B, APC, NFATC1, CTNNB1, CCND1

Caption: Schematic illustration of the WNT signaling pathway activated by PRP. PRP inhibited the expression of Dkk1, which accelerates Wnt ligand binding with the Wnt receptor. PRP upregulated the expression of NFATc1, which suppresses phosphorylation of β-catenin. Cyclin D1 is one of the target genes of β-catenin, and β-catenin and NFATc1 contribute to osteoclast differentiation by combination of RANKL and RANK. PRP, platelet-rich plasma; RANKL, receptor activator of nuclear factor-κB ligand; Dkk1, dickkopf-related protein 1; NFATc1, nuclear factor of activated T-cells, cytoplasmic 1.
Paper: Platelet-rich plasma inhibits RANKL-induced osteoclast differentiation through activation of Wnt pathway during bone remodeling. Dongyue Wang, et al. Int J Mol Med. 2018 Feb;41(2):729-738. PMC5752241, F6
Pathway figure: The WNT signaling pathway activated by PRP
